MNXR164233: reaction in the MetaNetX namespace

Reaction: beta-D-glucuronosyl-(1->4)-beta-D-glucuronosyl-(1->4)-alpha-D-glucosyl-(C55 omega-saturated dolichyl phosphate) = alpha-D-galacturonosyl-(1->4)-beta-D-glucuronosyl-(1->4)-alpha-D-glucosyl-(C55 omega-saturated dolichyl phosphate)
Mass and charge balanced.
Compounds:
- beta-D-glucuronosyl-(1->4)-beta-D-glucuronosyl-(1->4)-alpha-D-glucosyl-(C55 omega-saturated dolichyl phosphate) (MNXM148105; metacycM:CPD-17891), C73H118O21P, charge -3, SMILES C/C(=C/CC/C(C)=C\CC/C(C)=C\CC/C(C)=C\CCC(C)CCOP(=O)([O-])O[C@H]1O[C@H](CO)[C@@H](O[C@@H]2O[C@H](C(=O)[O-])[C@@H](O[C@@H]3O[C@H](C(=O)[O-])[C@@H](O)[C@H](O)[C@H]3O)[C@H](O)[C@H]2O)[C@H](O)[C@H]1O)CC/C=C(/C)CC/C=C(/C)CC/C=C(/C)CC/C=C(\C)CC/C=C(\C)CCCC(C)C
- alpha-D-galacturonosyl-(1->4)-beta-D-glucuronosyl-(1->4)-alpha-D-glucosyl-(C55 omega-saturated dolichyl phosphate) (MNXM818754; metacycM:CPD-20702), C73H118O21P, charge -3, SMILES C/C(=C/CC/C(C)=C\CC/C(C)=C\CC/C(C)=C\CCC(C)CCOP(=O)([O-])O[C@H]1O[C@H](CO)[C@@H](O[C@@H]2O[C@H](C(=O)[O-])[C@@H](O[C@H]3O[C@H](C(=O)[O-])[C@H](O)[C@H](O)[C@H]3O)[C@H](O)[C@H]2O)[C@H](O)[C@H]1O)CC/C=C(/C)CC/C=C(/C)CC/C=C(/C)CC/C=C(\C)CC/C=C(\C)CCCC(C)C
EC numbers: 5.1.3

The same reaction in each source database:
- MetaCyc RXN-19208: beta-D-glucuronosyl-(1->4)-beta-D-glucuronosyl-(1->4)-alpha-D-glucosyl-(C55 omega-saturated dolichyl phosphate) <=> alpha-D-galacturonosyl-(1->4)-beta-D-glucuronosyl-(1->4)-alpha-D-glucosyl-(C55 omega-saturated dolichyl phosphate)
- ModelSEED rxn43032: beta-D-GlcA-(1->4)-beta-D-GlcA-(1->4)-beta-D-Glc-DolP = alpha-D-GalA-(1->4)-beta-D-GlcA-(1->4)-beta-D-Glc-DolP
